Expression Analysis of Genes Involved in Transport Processes in Mice with MPTP-Induced Model of Parkinson’s Disease
Expression Analysis of Genes Involved in Transport Processes in Mice with MPTP-Induced Model of Parkinson’s Disease. Margarita M. Rudenok, et al. Life (Basel). 2022 May;12(5):751. PMC9146539, F1

A network of genes that are somehow involved in the functioning of transport. Pathway Studio was used to build this network. Cellular processes are marked with a yellow box, genes and protein structures under study are marked with a red ellipse, disease (PD) and related processes are marked with a purple box, and a cell (neuron) is marked with light blue. Interactions between the gene and the object are indicated by arrows.

Text mining of the figure suggests these Homo sapiens genes: ANXA2, RAB5A, NSF, SNCA, DRD2
Text mining of the figure suggests these Mus musculus genes: Anxa2, Rab5a, Nsf, Snca, Drd2
